Caption: The ubiquitin-proteasome pathway is implicated in cell cycle regulation. Spk2 is an oncoprotein and a specific ubiquitin E3 ligase for p27. Spk2 is able to facilitate ubiquitination and degradation of the cell cycle inhibitor p27, resulting in cell cycle progression from G1 to S phase. All p27, cyclin E, Rb and E2F proteins are proteasome targets.
Paper: The Ubiquitin-Proteasome System as a Prospective Molecular Target for Cancer Treatment and Prevention. Di Chen, et al. Curr Protein Pept Sci. ;11(6):459-470. PMC3306609, F3
Pathway figure: The ubiquitin-proteasome pathway is implicated in cell cycle regulation
